DYNC2I1: pathway-derived functional interactions
Reactome functional interaction network. Organism: Homo sapiens.

- DYNC2I1 is functionally linked, without direction, to [same complex, shared input] CLUAP1, IFT122, IFT140, IFT172, IFT20, IFT22, IFT25, IFT27, IFT43, IFT46, IFT52, IFT56, IFT57, IFT70B, IFT74, IFT80, IFT81, IFT88, KIF3A, KIF3B, KIF3C, KIFAP3, TRAF3IP1, TTC21B, WDR19, WDR35.
- DYNC2I1 is functionally linked, without direction, to [same complex] DYNC2H1, DYNC2I2, DYNC2LI1, DYNLL1, DYNLL2, DYNLRB1, DYNLRB2.